A schematic model depicting the proposed physiological function of the amino acid transporter ApNEAAT1 in amino acid transfer across the bacteriocyte and symbiosomal membranes in the aphid/Buchnera bacteriocyte
Trading amino acids at the aphid–Buchnera symbiotic interface. Honglin Feng, et al. Proc Natl Acad Sci U S A. 2019 Aug 6;116(32):16003-16011. PMC6690024, Fig. 5

A schematic model depicting the proposed physiological function of the amino acid transporter ApNEAAT1 in amino acid transfer across the bacteriocyte and symbiosomal membranes in the aphid/Buchnera bacteriocyte. The predicted pathways are based on the membrane localization and functional characterization of ApNEAAT1 here, alongside metabolite profiling of hemolymph and bacteriocyte, and host and symbiont metabolic pathway analysis (protein and gene expression) in previous investigations (, , , , , –). ApNEAAT1 substrates are identified in black text with nonsubstrates presented in gray text. The bacteriocyte membrane ApNEAAT1 is depicted as mediating influx into the bacteriocyte. However, if the concentration of any ApNEAAT1 substrate within the bacteriocyte was greater than in the hemolymph, it could also mediate efflux from bacteriocyte to hemolymph to supply other tissues, for example, during growth and development. MTHF, 5,10-methylene tetrahydrofolate; SS, symbiosomal space.

Candidate Homo sapiens genes, from OCR of the figure and alias matching: THRB, SLTM, THRA
